Reaction: L-leucine:NAD+ oxidoreductase (deaminating)
KEGG reaction R01088

Equation:
L-Leucine + H2O + NAD+ <=> 4-Methyl-2-oxopentanoate + Ammonia + NADH + H+

Compounds:
  H2O (C00001, H2O)
  NAD+ (C00003, C21H28N7O14P2)
  NADH (C00004, C21H29N7O14P2)
  Ammonia (C00014, NH3)
  H+ (C00080, H)
  L-Leucine (C00123, C6H13NO2)
  4-Methyl-2-oxopentanoate (C00233, C6H10O3)

Substrate-product pairs:
  NAD+ / NADH (RC00001)
  L-Leucine / 4-Methyl-2-oxopentanoate (RC00006)

Pathways:
  Valine, leucine and isoleucine degradation (map00280)
  Valine, leucine and isoleucine biosynthesis (map00290)
  Metabolic pathways (map01100)
  Biosynthesis of secondary metabolites (map01110)

Enzymes:
  leucine dehydrogenase (EC 1.4.1.9)

Orthologs:
  leucine dehydrogenase (K00263)

Cross-references:
  RHEA: 12223
